Fibrotic pathway via TGFB and Smad-dependent signaling, and the effect of AMPK on the pathway
New Insights into AMPK, as a Potential Therapeutic Target in Metabolic Dysfunction-Associated Steatotic Liver Disease and Hepatic Fibrosis. Haeun An, et al. Biomol Ther (Seoul). 2025 Jan 1;33(1). PMC11704404, F5

Schematic diagram of the fibrotic pathway via TGF-β and Smad-dependent signaling, and the effect of AMPK on the pathway. TGF-β signaling is initiated when members of the TGF-β subfamily, such as TGF-β and BMPs, bind to TβRII, leading to the subsequent phosphorylation of TβRI. R-Smads (Smad1/2/3/5/8), phosphorylated by p-TβRII, form a complex with Co-Smad. This complex increases the expression of fibrotic factors in the nucleus with the transcriptional coactivator p300. I-Smads regulate the fibrotic response in two ways: by competing with R-Smads to inhibit complex formation with Smad4, and by promoting TβR1 degradation through Smurf1 in a negative feedback loop. AMPK inhibits the TGF-β pathway through various mechanisms, such as inhibiting R-Smad phosphorylation, suppressing p300 activity, and upregulating Smad7 expression, which leads to increase in TβR1 degradation. Although Smad6 also contributes to TβR1 degradation, studies on the effect of AMPK on Smad6 are lacking. Transforming Growth Factor Beta, TGF-β; Bone Morphogenetic Protein, BMP; Transforming Growth Factor Beta Receptor Type II, TβRII; Transforming Growth Factor Beta Receptor Type I, TβRI; AMP-activated Protein Kinase, AMPK

Possible Homo sapiens genes, matched automatically to the figure's text: KEAP1, PRKAA1, PRKAA2, PRKAB1, PRKAB2, PRKAG1, PRKAG2, PRKAG3, PSMA1, PSMA2, PSMA3, PSMA4, PSMA5, PSMA6, PSMA7, PSMA8, PSMB1, PSMB10, PSMB2, PSMB3, PSMB4, PSMB5, PSMB6, PSMB7, PSMB8, PSMB9, PSMC1, PSMC2, PSMC3, PSMC4, PSMC5, PSMC6, PSMD1, PSMD10, PSMD11, PSMD12, PSMD13, PSMD14, PSMD2, PSMD3, PSMD4, PSMD5, PSMD6, PSMD7, PSMD8, PSMD9, PSME1, PSME2, PSME3, PSMF1, SEM1, USP5, GABPA, NFE2L2, ACTA1, ACTA2, ACTB, ACTC1, ACTG1, ACTG2, NQO1, SOD1, SOD2, SOD3, HMOX1
